# PBX2
Type: protein
Organism: Homo sapiens
Identifier: P40425
Protein name: Pre-B-cell leukemia transcription factor 2

Targets:
PBX2 increases the expression of EMX2 by transcriptional regulation (indirect). PMID 15494461
PBX2 represses the expression of FGF8 by transcriptional regulation. PMID 10026229